Pathway figure: Anesthetic Management for Pediatric Liver Transplantation in a Patient With Propionic Acidemia: A Case Report
Paper: Anesthetic Management for Pediatric Liver Transplantation in a Patient With Propionic Acidemia: A Case Report. Luis I. Rodriguez, et al. J Investig Med High Impact Case Rep. 2021 Jan-Dec;9:23247096211015025. PMC8120524, F1

Caption: Metabolic pathway for propionyl-CoA-carboxylase. A pathway: Normal patient. B pathway: Patient with propionic academia (PA).
